Type: synthetic organic

Targets:
1. euchromatic histone lysine methyltransferase 1 [EHMT1] (inhibitor, inhibition; pIC50 8.6; human; PMID 24102134)
2. euchromatic histone lysine methyltransferase 2 [EHMT2] (inhibitor, inhibition; pIC50 8.6; human; PMID 24102134)

Ligand: UNC0642